# Transferred to 1.14.14.111
EC 1.14.13.144
Class: Oxidoreductases > Acting on paired donors, with incorporation or reduction of molecular oxygen > With NADH or NADPH as one donor, and incorporation of one atom of oxygen into the other donor

[Reactions in KEGG]
* Stemod-13(17)-ene + 3 Oxygen + 3 [Reduced NADPH---hemoprotein reductase] <=> syn-Stemoden-19-oate + 3 [Oxidized NADPH---hemoprotein reductase] + 4 H2O (R09921)
* 9beta-Pimara-7,15-diene + Oxygen + [Reduced NADPH---hemoprotein reductase] <=> 9beta-Pimara-7,15-dien-19-ol + [Oxidized NADPH---hemoprotein reductase] + H2O (R09862)
* 9beta-Pimara-7,15-dien-19-ol + Oxygen + [Reduced NADPH---hemoprotein reductase] <=> 9beta-Pimara-7,15-dien-19-al + [Oxidized NADPH---hemoprotein reductase] + 2 H2O (R09863)

[Comment]
* Transferred entry: 9beta-pimara-7,15-diene oxidase. Now EC 1.14.14.111, 9beta-pimara-7,15-diene oxidase.

[History]
* EC 1.14.13.144 created 2012, deleted 2018
